A glycan

[Properties]
- Mass: 2298.1
- Composition: (Gal)3 (GlcNAc)5 (Man)3 (Neu5Ac)1

This glycan is (Gal)3 (GlcNAc)5 (Man)3 (Neu5Ac)1.
KEGG glycan G03889

[Cross-references]
- CCSD
- GlyTouCan: G34018EC
- JCGGDB: JCGG-STR010531
